Relations of Homo sapiens (R)-3-aminoisobutyric acid zwitterion in HumanCyc, through Pathway Commons
Pathway Commons derived these pairs by rule from the database's reactions. Any PMIDs belong to those reactions, and may not test the pair.

(R)-3-aminoisobutyric acid zwitterion is used to produce (S)-methylmalonate semialdehyde; L-alanine zwitterion [PMID 20018850].
(R)-3-aminoisobutyric acid zwitterion reacts with pyruvate [PMID 20018850].